Organism: Escherichia coli K-12 MG1655
General function: transport
Specific function: Controls the transport of the quorum-sensing signal AI-2 either by enhancing its secretion or inhibiting its uptake and consequently represses biofilm formation and motility and affects the global gene expression in biofilms.

Gene Ontology
Function: efflux transmembrane transporter activity; integral component of membrane; plasma membrane; quorum sensing; transmembrane transport; transport

Protein: AI-2 transport protein TqsA (tqsA, b1601, UniProt P0AFS5)